Schematic representation of the brain microvasculature features and corresponding Impact of TS
Pathobiology of tobacco smoking and neurovascular disorders: untied strings and alternative products. Pooja Naik, et al. Fluids Barriers CNS. 2015;12:25. PMC4628383, Fig. 1

Schematic representation of the brain microvasculature features and corresponding Impact of TS: a Schematic illustration of a cross sectional view of a brain capillary. Note the endothelial cells are surrounded by supporting astrocytic end feet processes and pericytes along with the ensheathing basal lamina. b Paracellular passage of substances across the BBB endothelial layer is restricted by junctional protein complexes consisting of TJ proteins (such as occludin, claudins, JAMs); along with adherens junction protein VE-cadherin and catenins. Note that the cytoplasmic accessory protein ZO-1 intercalates these intercellular proteins with the cytoskeleton. c TS-produced ROS promotes oxidative stress responses at the BBB endothelium. These include the activation of several transcription factors including Nf-κB and the antioxidant response system via nrf2-ARE pathway. This latter in turn activates anti-oxidant and detoxification genes. The downstream effect of TS exposure leads to the down regulation of TJ proteins; increase in vascular permeability and activation of pro-inflammatory responses leading to BBB dysfunction

Automatic matches of the figure's words to Homo sapiens gene names (unchecked): CDH5, VCAM1, PECAM1
